Reactions of EC class 4.2.2 outside named pathways (BKMS-react)

1. unsaturated trigalacturonic acid = 4-deoxy-5-keto-D-glucuronic acid + unsaturated digalacturonic acid
   enzyme: oligogalacturonide lyase (EC 4.2.2.6); pectate disaccharide-lyase (EC 4.2.2.9)
   note: natural substrates, polymer
   ids: MetaCyc RXN-11461; BRENDA BS18811
2. Maltose = Glucose + 1,5-anhydro-D-fructose
   enzyme: exo-(1->4)-alpha-D-glucan lyase (EC 4.2.2.13)
   note: natural substrates
   ids: MetaCyc RXN-18914; BRENDA BS2154
3. Pectic acid(n+2) <=> beta-L-4-en-thrHexA-(1->4)-GalA + Pectic acid(n)
   enzyme: pectate lyase (EC 4.2.2.2); pectate disaccharide-lyase (EC 4.2.2.9)
   note: natural substrates
   ids: KEGG R06240
4. Pectate <=> Oligosaccharide with 4-deoxy-alpha-D-gluc-4-enuronosyl group + Pectate
   enzyme: pectate lyase (EC 4.2.2.2)
   note: natural substrates
   ids: KEGG R08694
5. beta-D-mannosyl-(1rarr4)-beta-D-glucuronosyl-(1rarr2)-alpha-D-mannosyl-(1rarr3)-[xanthan polymer backbone] = beta-D-mannosyl-(1rarr4)-beta-D-glucuronosyl-(1rarr2)-alpha-D-mannosyl-(1rarr3)-[xanthan polymer backbone] + D-mannopyranose
   enzyme: xanthan lyase (EC 4.2.2.12)
   note: natural substrates, generic, polymer
   ids: MetaCyc 4.2.2.12-RXN
6. glucuronan + H2O = 4-deoxy-alpha-L-threo-hex-4-enopyranoside + glucuronan
   enzyme: glucuronan lyase (EC 4.2.2.14)
   note: natural substrates
   ids: MetaCyc 4.2.2.14-RXN
7. N-acetyl-alpha-D-neuraminate glycoside = 2,7-anhydro-alpha-N-acetylneuraminate + alcohol
   enzyme: anhydrosialidase (EC 4.2.2.15)
   note: natural substrates
   ids: MetaCyc 4.2.2.15-RXN
8. levan = levan + difructose anhydride IV
   enzyme: levan fructotransferase (DFA-IV-forming) (EC 4.2.2.16)
   note: natural substrates
   ids: MetaCyc 4.2.2.16-RXN
9. inulin = inulin + difructose anhydride I
   enzyme: inulin fructotransferase (DFA-I-forming) (EC 4.2.2.17)
   note: natural substrates
   ids: MetaCyc 4.2.2.17-RXN
10. homogalacturonan = homogalacturonan + unsaturated pectate oligosaccharide
   enzyme: pectate lyase (EC 4.2.2.2)
   note: natural substrates, generic, polymer
   ids: MetaCyc 4.2.2.2-RXN
11. homogalacturonan = homogalacturonan + unsaturated pectate trisaccharide
   enzyme: pectate trisaccharide-lyase (EC 4.2.2.22)
   note: natural substrates, polymer
   ids: MetaCyc 4.2.2.22-RXN
12. homogalacturonan = homogalacturonan + 4-(4-deoxy-alpha-D-galact-4-enuronosyl)-D-galacturonate
   enzyme: pectate disaccharide-lyase (EC 4.2.2.9)
   note: natural substrates
   ids: MetaCyc 4.2.2.9-RXN
13. peptidoglycan internal segment (with L-alanyl-gamma-D-glutamyl-meso-2,6-diaminopimeloyl-D-alanine tetrapeptide) = mature peptidoglycan (with L-alanyl-gamma-D-glutamyl-meso-2,6-diaminopimeloyl-D-alanine tetrapeptide) + mature peptidoglycan (with L-alanyl-gamma-D-glutamyl-meso-2,6-diaminopimeloyl-D-alanine tetrapeptide) (non-reducing terminus)
   enzyme:  (EC 4.2.2.f)
   note: natural substrates, generic
   ids: MetaCyc RXN-17392
14. nascent peptidoglycan (meso-DAP containing) = mature peptidoglycan (with L-alanyl-gamma-D-glutamyl-meso-2,6-diaminopimeloyl-D-alanine tetrapeptide) + nascent peptidoglycan (meso-DAP containing) with GlcNAc non-reducing terminus
   enzyme:  (EC 4.2.2.f)
   note: natural substrates, generic
   ids: MetaCyc RXN-17393
15. methyl-esterified homogalacturonan = methyl-esterified homogalacturonan + oligosaccharide with 4-deoxy-6-O-methyl-alpha-D-galact-4-enuronate end
   enzyme: pectin lyase (EC 4.2.2.10)
   note: natural substrates, generic, polymer
   ids: MetaCyc RXN-19781
16. pectin = pectin + 4-deoxy-6-O-methyl-L-threo-hex-4-enopyranuronate
   enzyme: pectin monosaccharide-lyase (EC 4.2.2.27)
   note: natural substrates, polymer
   ids: MetaCyc RXN-19794
17. nascent peptidoglycan dimer (generic) = beta-D-GlcNAc-(1rarr4)-N-acetyl-1,6-anhydromuramoyl-pentapeptide + lipid II
   enzyme:  (EC 4.2.2.f)
   note: natural substrates, generic
   ids: MetaCyc RXN0-5190
18. GlcNAc-beta-(1->4)-Mur2Acoyl-L-Ala-gamma-D-Glu = N-acetyl-D-glucosamine + 1,6-anhydro-N-acetylmuramoyl-L-Ala-gamma-D-Glu
   enzyme: muropeptide lyase (EC 4.2.2.B6)
   note: natural substrates
   ids: BRENDA BR50717
19. [pectate]n = 4-deoxy-alpha-D-gluc-4-enuronosyl-1,4-[pectate]n-1 + alpha-D-glucuronic acid
   enzyme: pectate lyase (EC 4.2.2.2)
   note: natural substrates, generic, polymer
   ids: BRENDA BR6439
20. [(1->4)-alpha-D-glucosyl]n+1 = 1,5-anhydro-D-fructose + [(1->4)-alpha-D-glucosyl]n
   enzyme: exo-(1->4)-alpha-D-glucan lyase (EC 4.2.2.13)
   note: natural substrates, generic, polymer
   ids: BRENDA BR474
21. (1,4-alpha-D-galacturonosyl)n = (1,4-alpha-D-galacturonosyl)n-2 + 4-(4-deoxy-alpha-D-galact-4-enuronosyl)-D-galacturonate
   enzyme: pectate disaccharide-lyase (EC 4.2.2.9)
   note: natural substrates, generic, polymer
   ids: BRENDA BR3415
22. xanthan = oligosaccharide
   enzyme: xanthan lyase (EC 4.2.2.12)
   note: natural substrates, generic, polymer
   ids: BRENDA BS370632
23. more = more
   enzyme: heparin lyase (EC 4.2.2.7)
   note: natural substrates, generic
   ids: BRENDA BS1440
24. [inulin]n = [inulin]n-2 + alpha-D-fructofuranose beta-D-fructofuranose 1,2':2,1'-dianhydride
   enzyme: inulin fructotransferase (DFA-I-forming) (EC 4.2.2.17)
   note: natural substrates, generic, polymer
   ids: BRENDA BR48004
25. [inulin]n = [inulin]n-2 + alpha-D-fructofuranose beta-D-fructofuranose 1,2':2,3'-dianhydride
   enzyme: inulin fructotransferase (DFA-III-forming) (EC 4.2.2.18)
   note: natural substrates, generic, polymer
   ids: BRENDA BR48005
26. rhamnogalacturonan I = 2-O-(4-deoxy-beta-L-threo-hex-4-enopyranuronosyl)-alpha-L-rhamnopyranose + shortened rhamnogalacturonan oligosaccharide containing one 4,5-deoxy-4,5-unsaturated D-galactopyranosyluronic acid at the non-reducing end
   enzyme: rhamnogalacturonan exolyase (EC 4.2.2.24)
   note: natural substrates, generic, polymer
   ids: BRENDA BS410991
27. hyaluronan = hyaluronic acid oligomers
   enzyme: hyaluronate lyase (EC 4.2.2.1)
   note: natural substrates, generic, polymer
   ids: BRENDA BS380625
28. hyaluronic acid polymer = hyaluronic acid oligomers
   enzyme: hyaluronate lyase (EC 4.2.2.1)
   note: natural substrates, generic, polymer
   ids: BRENDA BS380626
29. rhamnogalacturonan I oligosaccharide = 2-O-(4-deoxy-beta-L-threo-hex-4-enopyranuronosyl)-alpha-L-rhamnopyranose + shortened rhamnogalacturonan oligosaccharide containing one 4-deoxy-4,5-unsaturated D-galactopyranosyluronic acid at the non-reducing end
   enzyme: rhamnogalacturonan exolyase (EC 4.2.2.24)
   note: natural substrates, generic, polymer
   ids: BRENDA BS410990
30. 4-methylumbelliferyl-alpha-N-acetylneuraminic acid glycoproteins or ganglioside + H2O = 2,7-anhydro-alpha-N-acetylneuraminic acid
   enzyme: anhydrosialidase (EC 4.2.2.15)
   note: natural substrates, generic, protein
   ids: BRENDA BS370633
31. acetylated (1->4)-beta-D-glucuronan = 4-deoxy-beta-D-gluc-4-enuronosyl (1->4)-beta-D-glucuronan
   enzyme: glucuronan lyase (EC 4.2.2.14)
   note: natural substrates
   ids: BRENDA BS141636
32. alginate = unsaturated algino-oligosaccharides
   enzyme: guluronate-specific alginate lyase (EC 4.2.2.11); mannuronate-specific alginate lyase (EC 4.2.2.3)
   note: natural substrates, generic, polymer
   ids: BRENDA BS368377
33. rhamnogalacturonan I = rhamnogalacturonan I oligosaccharides with alpha-L-rhamnopyranose at the reducing end and 4-deoxy-4,5-unsaturated D-galactopyranosyluronic acid at the nonreducing end
   enzyme: rhamnogalacturonan endolyase (EC 4.2.2.23)
   note: natural substrates, generic, polymer
   ids: BRENDA BS410992
34. [levan]n = di-beta-D-fructofuranose 2,6':2',6-dianhydride + [Levan]n-2
   enzyme: levan fructotransferase (DFA-IV-forming) (EC 4.2.2.16)
   note: natural substrates, generic, polymer
   ids: BRENDA BR48001
35. (1,4-alpha-D-glucosyl)n = 1,5-anhydro-D-fructose + (1,4-alpha-D-glucosyl)n-1
   enzyme: exo-(1->4)-alpha-D-glucan lyase (EC 4.2.2.13)
   note: natural substrates, generic, polymer
   ids: BRENDA BS380435
36. oligoalginate + H2O = 4-deoxy-L-erythro-5-hexoseulose uronic acid
   enzyme: oligo-alginate lyase (EC 4.2.2.26)
   note: natural substrates, generic
   ids: BRENDA BS432887
37. poly-alpha-L-guluronic acid = unsaturated 1,4-di-, 1,4-tri- and 1,4-tetrasaccharides of L-guluronate
   enzyme: guluronate-specific alginate lyase (EC 4.2.2.11)
   note: natural substrates, generic, polymer
   ids: BRENDA BS370631
38. (1,4-alpha-D-galacturonosyl methyl ester)n = (1,4-alpha-D-galacturonosyl methyl ester)n-1 + 4-deoxy-6-O-methyl-L-threo-hex-4-enopyranuronate
   enzyme: pectin monosaccharide-lyase (EC 4.2.2.27)
   note: natural substrates, generic
   ids: BRENDA BR53038
39. disaccharides of alginate = monosaccharides of alginate
   enzyme: mannuronate-specific alginate lyase (EC 4.2.2.3)
   note: natural substrates, generic
   ids: BRENDA BS368385
40. trisaccharides of alginate = monosaccharides of alginate
   enzyme: mannuronate-specific alginate lyase (EC 4.2.2.3)
   note: natural substrates, generic
   ids: BRENDA BS368386
41. [GlcAbeta(1-3)GalNAc(4S)beta(1-4)]3 = [GlcAbeta(1-3)GalNAc(4S)beta(1-4)]2 + 2-(acetylamino)-2-deoxy-3-O-alpha-L-threo-hex-4-enopyranuronosyl-4-O-sulfo-beta-D-galactopyranose
   enzyme: chondroitin-sulfate-ABC exolyase (EC 4.2.2.21)
   note: natural substrates
   ids: BRENDA BR48758
42. [GlcAbeta(1-4)GlcNbeta(1-4)]n = [GlcAbeta(1-4)GlcNbeta(1-4)]n-1 + 2-amino-2-deoxy-4-O-alpha-L-threo-hex-4-enopyranuronosyl-beta-D-glucopyranose
   enzyme: heparin-sulfate lyase (EC 4.2.2.8)
   note: natural substrates, generic, polymer
   ids: BRENDA BR6440
43. [hyaluronate]n = (4-deoxy-beta-D-gluc-4-enuronosyl)-N-acetyl-D-glucosamine-[hyaluronate]n-m-1 + 2 3-(4-deoxy-beta-D-gluc-4-enuronosyl)-N-acetyl-D-glucosamine + hyaluronate
   enzyme: hyaluronate lyase (EC 4.2.2.1)
   note: natural substrates, generic, polymer
   ids: BRENDA BR22827
44. [6-O-methyl-alpha-D-GalpA]n = [6-O-methyl-alpha-D-GalpA]m + 4-deoxy-6-O-methyl-alpha-D-galact-4-enuronosy-[6-O-methyl-alpha-D-GalpA]n-m-1
   enzyme: pectin lyase (EC 4.2.2.10)
   note: natural substrates, generic, polymer
   ids: BRENDA BR3408
45. [alpha-1,4-L-guluronate]n = alpha-L-guluronate + 4-deoxy-alpha-L-erythro-hex-4-enuronosyl-[alpha-1,4-L-guluronate]n-2
   enzyme: guluronate-specific alginate lyase (EC 4.2.2.11)
   note: natural substrates, generic, polymer
   ids: BRENDA BR48345
46. [Xanthan]n = [4-deoxy-alpha-L-threo-hex-4-enuronosyl-1,2-beta-D-ManOAc-1,3-[beta-D-Glc-1,4-]beta-D-Glc]n + n beta-D-Man-4,6-pyruvate
   enzyme: xanthan lyase (EC 4.2.2.12)
   note: natural substrates, generic, polymer
   ids: BRENDA BR48346
47. [1,4-beta-D-Glucuronan]4n = n-1 4-deoxy-beta-D-gluc-4-enuronosyl-[1,4-beta-D-GlcA]3 + [1,4-beta-D-Glucuronan]4
   enzyme: glucuronan lyase (EC 4.2.2.14)
   note: natural substrates, generic
   ids: BRENDA BR22828
48. [N-acetylneuraminic acid]n = 2,7-anhydro-alpha-N-acetylneuraminic acid + [N-acetylneuraminic acid]n-1
   enzyme: anhydrosialidase (EC 4.2.2.15)
   note: natural substrates, generic, polymer
   ids: BRENDA BR48347
49. R2-beta-D-mannuronic acid-R1 = R2-OH + 4-deoxy-alpha-L-erythro-hex-4-enopyranuronosyl-R1
   enzyme: mannuronate-specific alginate lyase (EC 4.2.2.3)
   note: natural substrates, generic
   ids: BRENDA BR3410
50.  [1,3-beta-D-glucuronic acid-1,4-beta-D-hexosylamine]n = n-1 4-deoxy-beta-D-gluc-4-enuronosyl-1,4-beta-D-hexosylamine +  [1,3-beta-D-glucuronic acid-1,4-beta-D-hexosylamine]
   enzyme: chondroitin AC lyase (EC 4.2.2.5)
   note: natural substrates, generic, polymer
   ids: BRENDA BR3412
51. R1-[beta-D-GalNAc-1,4-L-iduronic acid]-R2 = R1-[beta-D-GalNAc] + [4-deoxy-L-idu-4-enuronic acid]-R2
   enzyme: chondroitin-sulfate-ABC endolyase (EC 4.2.2.20)
   note: natural substrates, generic
   ids: BRENDA BR48757
52. polygalacturonic acid = trigalacturonic acid + digalacturonic acid
   enzyme: pectate trisaccharide-lyase (EC 4.2.2.22)
   note: natural substrates, polymer
   ids: BRENDA BS371110